Possible Homo sapiens genes, matched automatically to the figure's text: TKT, CAD, DHODH, UMPS

Caption: Simplified schematic of de novo nucleotide synthesis. de novo nucleotide synthesis can be divided into the pentose phosphate pathway (blue area), the purine synthesis pathway (green area), and the pyrimidine synthesis pathway (orange area). The pentose sugar backbone of nucleic acids is derived from glucose entering glycolysis (gray area), while glutamine contributes to the synthesis of nitrogenous bases in nucleotides
Paper: Glucose- and glutamine-driven de novo nucleotide synthesis facilitates WSSV replication in shrimp. Cong-Yan Chen, et al. Cell Commun Signal. 2025;23(NA). PMC12012963, F1
Pathway figure: Simplified schematic of de novo nucleotide synthesis
